Ethinyl Estradiol
Oryctolagus cuniculus, Comparative Toxicogenomics Database, MeSH D004997

Ethinyl Estradiol results in increased expression of protein:
- LDLR (PMID 10729376)
